G6345-MONOMER (cpd29268) in ModelSEED biochemistry

Formed in:
- G6346-MONOMER + PHOSPHO-DPIB <=> G6345-MONOMER + PHOSPHO-DPIA (rxn28734)
Consumed in:
- ATP + G6345-MONOMER <=> ADP + PHOSPHO-DPIB (rxn28733)